MNXR151842: Alkaline phosphatase Dihydroneopterin

Reaction: 7,8-dihydroneopterin 3'-triphosphate (MNXM1369355) + 3 H2O (WATER) = a 7,8-dihydroneopterin (MNXM1371238) + 2 H(+) (MNXM1) + 3 phosphate (MNXM9)
Mass and charge balanced.
Compounds:
- 7,8-dihydroneopterin 3'-triphosphate (MNXM1369355; chebi:58462), C9H12N5O13P3, charge -4, SMILES NC1=NC2=C(N=C([C@H](O)[C@H](O)COP(=O)([O-])OP(=O)([O-])OP(=O)([O-])[O-])CN2)C(=O)N1
- H2O (WATER; mnx:WATER), H2O, charge 0, SMILES [H]O[H]
- a 7,8-dihydroneopterin (MNXM1371238; metacycM:7-8-Dihydroneopterins), C9H13N5O4, charge 0, SMILES NC1=NC2=C(N=C(C(O)C(O)CO)CN2)C(=O)N1
- H(+) (MNXM1; mnx:PROTON), H, charge 1, SMILES [H+]
- phosphate (MNXM9; chebi:43474), HO4P, charge -2, SMILES [H]OP(=O)([O-])[O-]
EC numbers: 3.1.3.1 (alkaline phosphatase)

The same reaction in each source database:
- BiGG AKP1 (Alkaline phosphatase Dihydroneopterin): Dihydroneopterin + 2 H+ + 3 Phosphate = 2-Amino-4-hydroxy-6-(erythro-1,2,3-trihydroxypropyl)dihydropteridine triphosphate + 3 H2O H2O
- BiGG AKP1_1 (2-Amino-4-hydroxy-6-(erythro-1,2,3-trihydroxypropyl) dihydropteridine triphosphate phosphohydrolase (alkaline optimum)): Dihydroneopterin + H+ + 3 Phosphate = 2-Amino-4-hydroxy-6-(erythro-1,2,3-trihydroxypropyl)dihydropteridine triphosphate + 3 H2O H2O
- BiGG AKP1_2 (Alkaline phosphatase (Dihydroneopterin)): Dihydroneopterin + 3 H+ + 3 Phosphate = 2-Amino-4-hydroxy-6-(erythro-1,2,3-trihydroxypropyl)dihydropteridine triphosphate + 3 H2O H2O
